Pathway: terpenoid biosynthesis
Organism: Persicaria hydropiper (Marshpepper knotweed) (Polygonum hydropiper)

Class: Secondary metabolite biosynthesis

Member: (-)-drimenol synthase, UniProt W0FFD7, EC 4.2.3.194
  (2E,6E)-farnesyl diphosphate + H2O => (5S,9S,10S)-drim-7-en-11-ol + diphosphate [RHEA:28290] PMID:28258968
  Cofactors: Mg(2+)
  Function: Catalyzes the conversion of (2E,6E)-farnesyl diphosphate (FPP) into drimenol, a precursor of the sesquiterpenoid polygodial (PubMed:28258968). Polygodial has been shown to be an antifeedant for a number of herbivorous insects (Probable).
  Evidence for the pathway: curator inference
